yeast-GEM: Glutathione metabolism
Organism: Saccharomyces cerevisiae S288C
22 reactions and 32 genes.

1. hydrogen peroxide reductase (thioredoxin) (r_0552), EC 1.11.1.15
   H+ + hydrogen peroxide + TRX1 -> 2 H2O + TRX1 disulphide  (peroxisome)
   Genes: (TRX2 and AHP1) or (TRX1 and AHP1)
   Evidence: PMID 14640681
   MetaNetX MNXR104815
   Note: MetaNetX ID curated (PR #220) | model.S(608,437) curated (PR #222)

2. thioredoxin (r_1037), EC 1.11.1.15
   H+ + hydrogen peroxide + TRX1 -> 2 H2O + TRX1 disulphide  (nucleus)
   Genes: (TRX2 and DOT5) or (DOT5 and TRX1)
   Evidence: PMID 12730197
   MetaNetX MNXR104815
   Note: MetaNetX ID curated (PR #220) | model.S(607,795) curated (PR #222)

3. Glutathione S-transferase omega-like 2 (EC 2.5.1.18) (Extracellular mutant protein 4) (Glutathione-dependent dehydroascorbate reductase) (EC 1.8.5.1) (r_4209)
   2 glutathione + dehydroascorbate <-> glutathione disulfide + ascorbate  (peroxisome)
   Genes: GTO1
   KEGG R01108; MetaNetX MNXR138490
   Note: added after new annotation (PR #142) | MetaNetX ID curated (PR #220)

4. Deaminated glutathione amidase (dGSH amidase) (EC 3.5.1.-) (Nitrilase homolog 1) (r_4260)
   H2O + N-(4-oxoglutarate)-L-cysteinylglycine <-> 2-oxoglutarate + L-cysteinylglycine  (cytoplasm)
   Genes: NIT2
   KEGG R12024
   Note: added after new annotation (PR #142)

5. L-cysteinylglycine dipeptidase (r_4214), EC 3.4.13.-
   H2O + L-cysteinylglycine <-> L-cysteine + L-glycine  (cytoplasm)
   Genes: DUG1
   KEGG R00899; MetaNetX MNXR95828
   Note: added after new annotation (PR #142)

6. gamma-glutamylcysteine synthetase (r_0460), EC 6.3.2.2
   ATP + L-cysteine + L-glutamate -> ADP + H+ + L-gamma-glutamyl-L-cysteine + phosphate  (cytoplasm)
   Genes: GSH1
   KEGG R00894; MetaNetX MNXR100074

7. glutathione synthetase (r_0485), EC 6.3.2.3
   ATP + L-gamma-glutamyl-L-cysteine + L-glycine -> ADP + glutathione + H+ + phosphate  (cytoplasm)
   Genes: GSH2
   KEGG R00497; MetaNetX MNXR100450

8. g-glutamyltransferase (r_0457), EC 2.3.2.2, 3.4.19.13
   glutathione + L-alanine -> L-cysteinylglycine + L-gamma-glutamyl-L-alanine  (cytoplasm)
   Genes: ECM38
   MetaNetX MNXR100451

9. glutathione peridoxase (r_0483), EC 1.11.1.15, 1.11.1.9
   2 glutathione + hydrogen peroxide -> glutathione disulfide + 2 H2O  (cytoplasm)
   Genes: URE2 or GPX2 or GRX1 or GRX2 or HYR1 or GPX1
   KEGG R00274; MetaNetX MNXR100446
   Note: rxnDirection curated (PR #227)

10. glutathione oxidoreductase (r_0481), EC 1.8.1.7
   glutathione disulfide + H+ + NADPH -> 2 glutathione + NADP(+)  (cytoplasm)
   Genes: (GRX1 and GLR1) or (GRX3 and GLR1) or (GRX2 and GLR1) or (GRX4 and GLR1)
   KEGG R00115; MetaNetX MNXR100098

11. (5-glutamyl)-peptide:amino-acid 5-glutamyltransferase (r_4171), EC 3.4.-.-
   glutathione + H2O -> L-cysteinylglycine + L-glutamate  (cytoplasm)
   Genes: DUG2 and DUG3
   KEGG R03916; MetaNetX MNXR108524
   Note: added after new annotation (PR #142)

12. Glutathione-specific gamma-glutamylcyclotransferase (Gamma-GCG) (EC 4.3.2.-) (r_4188)
   glutathione -> L-cysteinylglycine + 5-oxo-L-proline  (cytoplasm)
   Genes: GCG1
   KEGG R11861
   Note: added after new annotation (PR #142)

13. 5-oxo-L-proline amidohydrolase (ATP-hydrolysing) (r_4205), EC 3.5.2.9
   ATP + 2 H2O + 5-oxo-L-proline -> ADP + H+ + L-glutamate + phosphate  (cytoplasm)
   Genes: OXP1
   KEGG R00251; MetaNetX MNXR138674
   Note: added after new annotation (PR #142) | MetaNetX ID curated (PR #220)

14. glutathione:dehydroascorbate oxidoreductase (r_4208), EC 2.5.1.18, 1.8.5.1
   2 glutathione + dehydroascorbate <-> glutathione disulfide + ascorbate  (cytoplasm)
   Genes: ECM4
   KEGG R01108; MetaNetX MNXR138490
   Note: added after new annotation (PR #142) | MetaNetX ID curated (PR #220)

15. Deaminated glutathione amidase (dGSH amidase) (EC 3.5.1.-) (Nitrilase homolog 1) (r_4261)
   H2O + N-(4-oxoglutarate)-L-cysteinylglycine <-> 2-oxoglutarate + L-cysteinylglycine  (mitochondrion)
   Genes: NIT2
   KEGG R12024
   Note: added after new annotation (PR #142)

16. S-adenosylmethioninamine:cadaverine 3-aminopropyltransferase (r_4752), EC 2.5.1.16
   S-adenosylmethioninamine + cadaverine -> 5'-S-methyl-5'-thioadenosine + H+ + aminopropylcadaverine  (cytoplasm)
   Genes: SPE3 or SPE4
   KEGG R08359
   Note: New rxns from databases curation (PR #304)

17. glutathione oxidoreductase (r_0482), EC 1.8.1.7
   glutathione disulfide + H+ + NADPH -> 2 glutathione + NADP(+)  (mitochondrion)
   Genes: GRX5 and GLR1
   Evidence: PMID 14672937
   KEGG R00115; MetaNetX MNXR100098

18. glutathione peroxidase, mitochondria (r_0484)
   2 glutathione + hydrogen peroxide -> glutathione disulfide + 2 H2O  (mitochondrion)
   Genes: GRX5
   Evidence: PMID 12138088
   KEGG R00274; MetaNetX MNXR100446
   Note: rxnDirection curated (PR #227)

19. hydrogen peroxide reductase (thioredoxin) (r_0550), EC 1.11.1.15
   H+ + hydrogen peroxide + TRX1 -> 2 H2O + TRX1 disulphide  (cytoplasm)
   Genes: (TSA2 and TRX2) or (TSA2 and TRX1)
   Evidence: PMID 15210711
   MetaNetX MNXR104815
   Note: MetaNetX ID curated (PR #220) | model.S(601,435) curated (PR #222)

20. thioredoxin reductase (NADPH) (r_1038), EC 1.8.1.9
   NADPH + TRX1 disulphide -> NADP(+) + TRX1  (cytoplasm)
   Genes: (TRR1 and TRX2) or (TRR1 and TRX1) or TRR1
   KEGG R02016; MetaNetX MNXR104766
   Note: alternative MetaNetX ID MNXR137353 (PR #220) | model.S(601,796) curated (PR #222)

21. hydrogen peroxide reductase (thioredoxin) (r_0551), EC 1.11.1.15
   H+ + hydrogen peroxide + TRX1 -> 2 H2O + TRX1 disulphide  (mitochondrion)
   Genes: PRX1 and TRX3
   Evidence: PMID 10821871
   MetaNetX MNXR104815
   Note: MetaNetX ID curated (PR #220) | model.S(606,436) curated (PR #222)

22. thioredoxin reductase (NADPH) (r_1039), EC 1.8.1.7, 1.8.1.9
   NADPH + TRX1 disulphide -> NADP(+) + TRX1  (mitochondrion)
   Genes: (TRX3 and TRR2) or (TRX3 and GLR1)
   Evidence: PMID 15701801
   KEGG R02016; MetaNetX MNXR104766
   Note: alternative MetaNetX ID MNXR137353 (PR #220) | model.S(606,797) curated (PR #222)

Genes: ECM38, GSH1, GRX1, GLR1, GRX3, GRX2, GRX4, GRX5, URE2, GPX2, HYR1, GPX1, GSH2, TSA2, TRX2, TRX1, PRX1, TRX3, AHP1, DOT5, TRR1, TRR2, DUG2, DUG3, GCG1, OXP1, ECM4, GTO1, DUG1, NIT2, SPE3, SPE4